Lipopolysaccharide export system permease protein lptG (lptG, b4262, UniProt P0ADC6)

Organism: Escherichia coli K-12 MG1655
Location: Cell inner membrane; Multi-pass membrane protein
General function: Involved in lipopolysaccharide transport
Specific function: Part of the ABC transporter complex lptBFG involved in the translocation of lipopolysaccharide (LPS) from the inner membrane to the outer membrane

Reactions
Adenosine triphosphate + Water + (enterobacterial common antigen)x4 core oligosaccharide lipid A => ADP + Hydrogen ion + Phosphate + (enterobacterial common antigen)x4 core oligosaccharide lipid A
Adenosine triphosphate + Water + (O16 antigen)x4 core oligosaccharide lipid A => ADP + Hydrogen ion + Phosphate + (O16 antigen)x4 core oligosaccharide lipid A
Adenosine triphosphate + Water + cold adapted KDO(2)-lipid (A) => ADP + Hydrogen ion + Phosphate + cold adapted KDO(2)-lipid (A)
Adenosine triphosphate + Water + core oligosaccharide lipid A => ADP + Hydrogen ion + Phosphate + core oligosaccharide lipid A
Adenosine triphosphate + Water + core oligosaccharide lipid A diphosphate => ADP + Hydrogen ion + Phosphate + core oligosaccharide lipid A diphosphate
Adenosine triphosphate + core oligosaccharide lipid A + Water => ADP + Hydrogen ion + Phosphate + core oligosaccharide lipid A

Metabolites
4-Amino-4-deoxy-L-arabinose modified core oligosaccharide lipid A; Adenosine triphosphate; ADP; Hydrogen ion; KDO(2)-lipid IV(A); KDO2-Lipid A; LPS (1-O-antigen); LPS (4-O-antigen); Phosphate; Phosphoethanolamine KDO(2)-lipid (A); Ra-LPS; Water

Gene Ontology
Component: cell part; integral to membrane; intrinsic to membrane; membrane part

References
PMID 9278503, PMID 7610040, PMID 15919996, PMID 16738553, PMID 18375759